Dietary DHA Regulated the Androgen Production in Male Chinese Tongue Sole Cynoglossus semilaevis
Dietary DHA Regulated the Androgen Production in Male Chinese Tongue Sole Cynoglossus semilaevis. Jiahao Liu, et al. Aquac Nutr. 2025;2025(NA). PMC11824814, F8

Sex steroid synthesis pathway in teleosts (source data from [29–31])

Text mining of the figure suggests these Homo sapiens genes: STAR, HSD11B2, HSD3B1, HSD17B2, HSD17B3, HSD17B1
